Cyclosporine
Mesocricetus auratus, Comparative Toxicogenomics Database, MeSH D016572

Cyclosporine results in increased expression of protein:
- DDIT3, HSPA5 (PMID 15494209)
